Nicotine
KEGG drug group DG00994

[Class]
* Neuropsychiatric agent
* DG01715  Drugs for nicotine dependence
* Metabolizing enzyme substrate
* DG01638  CYP2A6 substrate
* Metabolizing enzyme inducer
* DG01637  CYP1A2 inducer

[Members]
* D03365  Nicotine (USP)  <JP/US>
* D05156  Nicotine bitartrate (USAN)
* D05157  Nicotine polacrilex (USP)

[Comment]
* ATC code: N07BA01
